MAPK signaling pathway
Saccharomyces cerevisiae pathway, WikiPathways WP510
Classified as: mitogen activated protein kinase signaling pathway

The MAPK/ERK pathway is a signal transduction pathway that couples intracellular responses to the binding of growth factors to cell surface receptors. In many cell types, activation of this pathway promotes cell division.
Adapted from: http://www.genome.ad.jp/dbget-bin/get_pathway?org_name=sce&mapno=04010

Interactions:
- Mcm1 [nucleus] is linked to Ste12 {P} [nucleus]
- GDP -> GTP
- MATalpha (MF(ALPHA)1) -> Ste2
- Ste2 -> GPA1
- GPA1 -> GPA1
- GPA1 -> (Ste4, Ste18)
- (Ste4, Ste18) -> Far1
- MATa (MFA1) -> Ste3
- Ste3 -> GPA1
- Cdc24 -> Cdc42
- Cdc42 is linked to Bem1
- Cdc42 -> Ste20
- Cdc42 -> Bni1
- Bem1 is linked to Ste20
- Ste20 -> Ste11 {P}
- Ste11 {P} -> Ste7 {P}
- Ste7 {P} -> Fus1 {P}
- Fus1 {P} -| Dig1,2 {P} [nucleus]
- Fus1 {P} -> Ste12 {P} [nucleus]
- Fus1 {P} -> Far1 {P} [nucleus]
- Dig1,2 {P} [nucleus] -| Ste12 {P} [nucleus]
- Far1 {P} [nucleus] -| [Cell Cycle] [nucleus] (dashed line)
- Bni1 -> Polarity
- Msg5 -| Fus1 {P}
- Hypotonic shock -> Mid2
- Mid2 -> Rho1
- Rho1 -> Bni1
- Rho1 -> Pkc1
- Pkc1 -> Bkc1 (BCK1) {P}
- Bkc1 (BCK1) {P} -> Mkk1 {P}
- Mkk1 {P} -> Slt2 {P}
- Slt2 {P} -> Rlm1 {P} [nucleus]
- Slt2 {P} -> Swi4 {P} [nucleus]
- Fks1 -> Rho1
- High osmolarity -> Sho1
- High osmolarity -> Sln1
- Sho1 -> Ste20
- Ste11 {P} -> Pbs2 {P}
- Pbs2 {P} -> Hog1 {P}
- Hog1 {P} -> Msn2 {P} [nucleus]
- Sln1 -> Ypd1 {P}
- Ypd1 {P} -| Ssk1 {P}
- Ssk1 {P} -> Ssk2 {P}
- Ssk2 {P} -> Pbs2 {P}
- Starvation -> Sho1
- Sho1 -> Cdc42
- Ste7 {P} -> Kss1 {P}
- Kss1 {P} -| Dig1 {P} [nucleus]
- Dig1 {P} [nucleus] -| Ste1 (STE12) [nucleus]
- Tec1 [nucleus] is linked to Ste1 (STE12) [nucleus]
- Ras2 -> Cdc42

Also drawn, without a connecting line: Ste5 scaffold; Wsc1,2,3 (SLG1); Mlp1; Mcm1 [nucleus]

Genes and proteins (46): STE4, STE12, MLP1, MSG5, FAR1, SLG1, STE7, SSK2, RAS2, STE11, HOG1, CDC42, SHO1, CTT1, SWI4, RHO1, STE5, MKK1, STE20, FUS1, SSK1, KSS1, MID2, PKC1, MF(ALPHA)1, CDC24, STE2, MCM1, GSC2, BCK1, MSN2, FKS1, PBS2, DIG1, SLN1, YPD1, TEC1, STE18, BEM1, STE3, GLO1, GPA1, MFA1, RLM1, BNI1, SLT2

Metabolites: GTP, GDP

Linked pathways: Cell Cycle
Diagram labels: Pheromone; Mating; Cell Cycle Arrest; Cell Wall remodeling; Osmolyte Synthesis; Filamentation; Nucleus
References:
- Chen RE et al. (2007) Function and regulation in MAPK signaling pathways: lessons learned from the yeast Saccharomyces cerevisiae. Biochim Biophys Acta. PMID 17604854